Pathway figure: Life cycle of influenza virus and anti-influenza virus drugs
Paper: Current landscape and future prospects of antiviral drugs derived from microbial products. Naoki Takizawa, et al. J Antibiot (Tokyo). 2018;71(1):45-52. PMC7091927, F1

Caption: Life cycle of influenza virus and anti-influenza virus drugs. Influenza virus is incorporated into the cell via endocytotic pathway and viral ribonucleoprotein complex (vRNP) which consists of viral genome RNA, viral polymerases and nucleoprotein is released into the cytoplasm. vRNP is transported into the nucleus where transcription and replication occur. In replication step, complementary RNA is synthesized, and then, progeny vRNPs are synthesized from complementary RNP (cRNP). Progeny vRNPs are transported to cytoplasm by binding to matrix protein 1 (M1) and nuclear export protein (NEP). Budding of progeny virion is occurred under plasma membrane with viral membrane proteins (HA, NA and M2). Amantadine and rimantadine inhibit M2 ion channel activity, and therefore, inhibit release of vRNP into cytoplasm. VX-787 and S-033188 inhibit transcription of viral mRNA by binding to viral polymerase complex. Favipiravir and ribavirin inhibit viral RNA synthesis. Zanamivir, oseltamivir, peramivir and laninamivir octanoate all inhibit neuraminidase activity of NA by binding to the active center of the enzyme, and therefore, inhibit release of progeny virion from the cell surface. A Full color version of this figure is available at Journal of Antibiotics online.
